Target: HAUS3
Organism: Homo sapiens
Identifier: Q68CZ6
Protein name: HAUS augmin-like complex subunit 3

Regulation collected from pathway and interaction resources:
1. FOXP3 (Forkhead box protein P3) regulates transcription of HAUS3 [HTRIdb; PMID 20554955]
2. Binding partners, no direction known: HAUS6 [HINT, IntAct; PMID 19369198, 36114186]; TXLNA [HuRI, IntAct; PMID 25416956, 32296183]

Intercellular roles and location: intracellular